Enzyme: epoxyqueuosine reductase
EC 1.17.99.6
Class: Oxidoreductases > Acting on CH or CH2 groups > With unknown physiological acceptors
Systematic name: queuosine34 in tRNA:acceptor oxidoreductase
Also called: oQ reductase; queG (gene name); queH (gene name)

Reaction
- queuosine34 in tRNA + acceptor + H2O = epoxyqueuosine34 in tRNA + reduced acceptor

Reactions in KEGG
- tRNA queuine + Acceptor + H2O <=> Epoxyqueuosine in tRNA + Reduced acceptor (R12500)

Substrates
- queuosine34 in tRNA; acceptor; H2O

Products
- epoxyqueuosine34 in tRNA; reduced acceptor

Comment
- This enzyme catalyses the last step in the bacterial biosynthetic pathway to queuosine, the modified guanosine base in the wobble position in tRNAs specific for Tyr, His, Asp or Asn. Two types of enzymes are known to catalyse this activity. QueG enzymes are cobalamin-dependent, while QueH enzymes contain a [4Fe-4S] metallocluster along with an adjacent coordinated iron metal.

Orthologs
- epoxyqueuosine reductase (queH, K09765)
- epoxyqueuosine reductase (queG, K18979): E. coli queG

History
- EC 1.17.99.6 created 2014

References
- Miles ZD et al. Discovery of epoxyqueuosine (oQ) reductase reveals parallels between halorespiration and tRNA modification. Proc Natl Acad Sci U S A 108:7368-72 (2011) PMID:21502530
- Zallot R et al. Identification of a Novel Epoxyqueuosine Reductase Family by Comparative Genomics. ACS Chem Biol 12:844-851 (2017) PMID:28128549
- Li Q et al. Epoxyqueuosine Reductase QueH in the Biosynthetic Pathway to tRNA Queuosine Is a Unique Metalloenzyme. Biochemistry 60:3152-3161 (2021) PMID:34652139
